COL4A5: pathway-derived functional interactions
Reactome functional interaction network. Organism: Homo sapiens.

COL4A5 acts on [activation] F12.
COL4A5 acts on [catalysis, same complex] FYN.
COL4A5 is acted on by [catalysis, same complex, shared input] PTK2, PTK2B.
COL4A5 is acted on by [catalysis] CRTAP, P3H1, PPIB.
COL4A5 is functionally linked, without direction, to [same complex, shared input] ACTB, ACTBL2, ACTG1, ACTN1, ACTN2, ACTN4, CAV1, CD47, COL4A1, COL4A2, COL4A3, COL4A4, COL4A6, DMBT1, FLNA, FLNB, IBSP, ITGA1, ITGA10, ITGA11, ITGA2, ITGA2B, ITGA3, ITGA4, ITGA5, ITGA6, ITGA7, ITGA8, ITGA9, ITGAD, ITGAE, ITGAL, ITGAM, ITGAV, ITGAX, ITGB1, ITGB2, ITGB3, ITGB4, ITGB5, ITGB6, ITGB7, ITGB8, ITGBL1, NCAM1, PDGFA, PDGFB, PDNP1, SERPINH1, SLIT1, VCL.
COL4A5 is functionally linked, without direction, to [same complex] FN1, LAMA1, LAMA2, LAMA3, LAMA4, LAMA5, LAMB1, LAMB2, LAMB3, LAMB4, LAMC1, LAMC2, LAMC3, NTN4.
COL4A5 is functionally linked, without direction, to [shared input] LIMS1, PARVA, PARVB.